# SRR
Organism: Homo sapiens
Identifier: Q9GZT4
Protein name: Serine racemase

Regulation collected from pathway and interaction resources:
- Signalling regulators without a cited paper, each activates SRR: GRIP1 [Wang]
- FOS (Protein c-Fos) induces transcription of SRR [JASPAR, RegNetwork, TRED, TRRUST, DoRothEA confidence A; PMID 15681805]
- hsa-miR-193a-5p targets the mRNA of SRR [miRTarBase; PMID 26913720]
- Binding partners, no direction known: RNF41 [HINT, HuRI, IntAct; PMID 33961781, 32296183]; SRR [BioGRID, HINT, HuRI; PMID 12021263, 29277459, 32039887, 35410329]

Intercellular roles and location: intracellular